Caption: Linear synteny map of MAPK/ERK pathway genes between B. bubalis (top; orange chromosomes chr1–chr24, chrX/Y) and H. sapiens (bottom; green chromosomes chr1–chr22, chrX/Y). Each rounded block represents a chromosome, with IDs labelled above or below. Red ribbons connect orthologous MAPK/ERK loci, while thin grey ribbons in the background mark genome‐wide collinear blocks for comparison. This layout shows how MAPK/ERK genes are conserved across the two species and underlines the large‐scale collinearity that shaped their genomic architecture
Paper: Regulation of Milk Production by the MAPK/ERK Pathway in Water Buffalo (Bubalus bubalis): Genomic and Molecular Insights. Saima Naz, et al. Vet Med Sci. 2025 Nov;11(6). PMC12631544, F3
Pathway figure: Linear synteny map of MAPK/ERK pathway genes between B
